Tetrahydrofolate interconversion in Cereibacter sphaeroides (strain ATCC 17029 / ATH 2.4.9) (Rhodobacter sphaeroides)

Class: One-carbon metabolism

Member: Formate--tetrahydrofolate ligase, gene fhs (Rsph17029_2316), UniProt A3PM52, EC 6.3.4.3
  (6S)-5,6,7,8-tetrahydrofolate + formate + ATP = (6R)-10-formyltetrahydrofolate + ADP + phosphate [RHEA:20221]
  Evidence for the pathway: by sequence model
Member: Bifunctional protein FolD, gene folD (Rsph17029_2314), UniProt A3PM50, EC 1.5.1.5, 3.5.4.9
  (6R)-5,10-methylene-5,6,7,8-tetrahydrofolate + NADP(+) = (6R)-5,10-methenyltetrahydrofolate + NADPH [RHEA:22812]
  (6R)-5,10-methenyltetrahydrofolate + H2O = (6R)-10-formyltetrahydrofolate + H(+) [RHEA:23700]
  Evidence for the pathway: by sequence model
